Reaction: formaldehyde (MNXM1364673) + CO2 (MNXM13) + succinate (MNXM25) + Protein-L-lysine (MNXM680858) = 2-oxoglutarate (MNXM1368744) + O2 (MNXM735438) + Protein N6-methyl-L-lysine (MNXM741640)
Not balanced or not checked.
Compounds:
- formaldehyde (MNXM1364673; chebi:16842), CH2O, charge 0, SMILES [H]C([H])=O
- CO2 (MNXM13; chebi:16526), CO2, charge 0, SMILES O=C=O
- succinate (MNXM25; chebi:30031), C4H4O4, charge -2, SMILES O=C([O-])CCC(=O)[O-]
- Protein-L-lysine (MNXM680858; seedM:cpd27940), C6H14N2O*2, charge 2, SMILES [*][NH2+][C@@H](CCCC[NH3+])C([*])=O
- 2-oxoglutarate (MNXM1368744; chebi:16810), C5H4O5, charge -2, SMILES O=C([O-])CCC(=O)C(=O)[O-]
- O2 (MNXM735438; chebi:15379), O2, charge 0, SMILES O=O
- Protein N6-methyl-L-lysine (MNXM741640; seedM:cpd12736), C8H16N3O2*2, charge 1, SMILES [*]NC(=O)[C@H](CCCC[NH2+]C)NC([*])=O

The same reaction in each source database:
- ModelSEED: O2 + 2-Oxoglutarate + Protein N6-methyl-L-lysine = CO2 + Succinate + Formaldehyde + Protein-L-lysine

Names: histone demethylase; H3-K36-specific demethylase; JHDM1A; JmjC domain-containing histone demethylase 1A; RXN-8661.c; [histone-H3]-lysine-36 demethylase; histone-lysine (H3-K36) demethylase; protein-6-N,6-N-dimethyl-L-lysine,2-oxoglutarate:oxygen oxidoreductase; protein-N6,N6-dimethyl-L-lysine,2-oxoglutarate:oxygen oxidoreductase

Source identifiers: ModelSEED rxn25057
MetaNetX MNXR177272
